Reaction: 3-hydroxy-epsilon,epsilon-carotene + a reduced two electron carrier + O2 = lactucaxanthin + Acceptor + H2O
Not balanced or not checked.

The same reaction in each source database:
- MetaCyc: 3-hydroxy-epsilon,epsilon-carotene + dioxygen + a reduced two electron carrier => lactucaxanthin + H2O + an oxidized electron carrier
- ModelSEED: O2 + epsilon,epsilon-carotene-3-diol + Donor-H2 = H2O + Lactucaxanthin + Acceptor

Names: epsilon,epsilon-carotene-3-diol hydroxylase; RXN-8029.c
EC numbers: 1.14.99; 1.14.99.-
Source identifiers: MetaCyc RXN-8029, ModelSEED rxn24573
MetaNetX MNXR122114
